One subsystem of iEK1008, a genome-scale metabolic model of Mycobacterium tuberculosis H37Rv: 27 reactions and 50 genes.

reaction | equation | compartment | EC | gene rule | PMID
CLPNS160190 | 2 Phosphatidylglycerol (hexadecanoyl, methylstearoyl) ⇌ Cardiolipin (dihexadecanoyl, dimethylstearoyl) + Glycerol | cytosol | - | pgsA2 | -
Diacylglycerol kinase (n-C16:0) | 1,2-Diacyl-sn-glycerol (dihexadecanoyl, n-C16:0) + ATP → ADP + H+ + 1,2-dihexadecanoyl-sn-glycerol 3-phosphate | cytosol | 2.7.1.107 | Rv0499 or Rv2252 | -
CDP-diacylglycerol synthetase (n-C16:0) | CTP + H+ + 1,2-dihexadecanoyl-sn-glycerol 3-phosphate → CDP-1,2-dihexadecanoylglycerol + Diphosphate | cytosol | 2.7.7.41 | cdsA | -
CDP-Diacylglycerol pyrophostatase (n-C16:0) | CDP-1,2-dihexadecanoylglycerol + H2O → CMP + 2 H+ + 1,2-dihexadecanoyl-sn-glycerol 3-phosphate | cytosol | 3.6.1.26 | cdh | -
CDPPT160 | CDP-1,2-dihexadecanoylglycerol + Myo-Inositol → CMP + H+ + Phosphatidyl 1D myo inositol | cytosol | - | pgsA1 | -
Phosphatidylglycerol synthase (n-C16:0) | CDP-1,2-dihexadecanoylglycerol + Glycerol 3-phosphate → CMP + H+ + Phosphatidylglycerophosphate (dihexadecanoyl, n-C16:0) | cytosol | 2.7.8.5 | pgsA2 or pgsA3 | -
Phosphatidylserine syntase (n-C16:0) | CDP-1,2-dihexadecanoylglycerol + L-Serine → CMP + H+ + Phosphatidylserine (dihexadecanoyl, n-C16:0) | cytosol | 2.7.8.8 | pssA | -
Phosphatidylserine decarboxylase (n-C16:0) | H+ + Phosphatidylserine (dihexadecanoyl, n-C16:0) → CO2 + Phosphatidylethanolamine (dihexadecanoyl, n-C16:0) | cytosol | 4.1.1.65 | psd | -
Glycerophosphodiester phosphodiesterase (Glycerophosphoethanolamine) | Sn-Glycero-3-phosphoethanolamine + H2O → Ethanolamine + Glycerol 3-phosphate + H+ | cytosol | 3.1.4.46, 3.1.4.2 | glpQ2 or Rv2277c or glpQ1 | -
Glycerol-3-phosphate acyltransferase (C16:0) | Glycerol 3-phosphate + Palmitoyl-ACP (n-C16:0ACP) → 1-hexadecanoyl-sn-glycerol 3-phosphate + Acyl carrier protein | cytosol | 2.3.1.15 | plsB2 or plsB1 | -
1-hexadecanoyl-sn-glycerol 3-phosphate O-acyltransferase (n-C16:0) | 1-hexadecanoyl-sn-glycerol 3-phosphate + Palmitoyl-ACP (n-C16:0ACP) → Acyl carrier protein + 1,2-dihexadecanoyl-sn-glycerol 3-phosphate | cytosol | 2.3.1.51 | Rv2182c or plsC | -
AGPAT160190 | 1-hexadecanoyl-sn-glycerol 3-phosphate + 10methyl stearyoyl-ACP → Acyl carrier protein + 1,2-sn-glycerol 3-phosphate | cytosol | - | Rv2182c or plsC | -
CDP-diacylglycerol synthetase (C16:0, C19:0) | CTP + H+ + 1,2-sn-glycerol 3-phosphate → Cdp diacylglycerol (C16:0, C19:0) + Diphosphate | cytosol | - | cdsA | -
CDP-Diacylglycerol pyrophostatase (C16:0, C19:0) | Cdp diacylglycerol (C16:0, C19:0) + H2O → CMP + 2 H+ + 1,2-sn-glycerol 3-phosphate | cytosol | - | cdh | -
CDP diacylglycerol inositon 3-phosphatidyltransferase | Cdp diacylglycerol (C16:0, C19:0) + Myo-Inositol → CMP + H+ + Phosphatidyl 1D myo inositol (C16:0, C19:0) | cytosol | - | pgsA1 | -
Phosphatidylglycerol synthase (C16:0,C19:0) | Cdp diacylglycerol (C16:0, C19:0) + Glycerol 3-phosphate → CMP + H+ + Phosphatidylglycerophosphate (hexadecanoyl, tuberculostearoyl, C16:0, C19:0) | cytosol | - | pgsA3 | -
G3PAT190 | Glycerol 3-phosphate + 10methyl stearyoyl-ACP → 1-Acyl-sn-glycerol 3-phosphate (branched C19:0) + Acyl carrier protein | cytosol | - | plsB2 or plsB1 | -
AGPAT190 | 1-Acyl-sn-glycerol 3-phosphate (branched C19:0) + 10methyl stearyoyl-ACP → Acyl carrier protein + 1,2-sn-glycerol 3-phosphate | cytosol | - | plsC or Rv2182c | -
DASYN190190 | CTP + H+ + 1,2-sn-glycerol 3-phosphate → Cdp diacylglycerol (C19:0, C19:0) + Diphosphate | cytosol | - | cdsA | -
CDAPPA190 | Cdp diacylglycerol (C19:0, C19:0) + H2O → CMP + 2 H+ + 1,2-sn-glycerol 3-phosphate | cytosol | - | cdh | -
PGSA190 | Cdp diacylglycerol (C19:0, C19:0) + Glycerol 3-phosphate → CMP + H+ + Phosphatidylglycerophosphate (dituberculostearoyl, C19:0) | cytosol | - | pgsA3 or pgsA2 | -
Glycerol-3-phosphate dehydrogenase (ubiquinone-8) | Glycerol 3-phosphate + Ubiquinone-8 → Dihydroxyacetone phosphate + Ubiquinol-8 | cytosol | - | glpD2 or glpD1 | -
Glycerol 3 phosphate dehydrogenase  NAD | Dihydroxyacetone phosphate + H+ + Nicotinamide adenine dinucleotide - reduced ⇌ Glycerol 3-phosphate + Nicotinamide adenine dinucleotide | cytosol | 1.1.1.8, 1.1.1.94 | gpdA2 or gpdA1 | -
Glycerol-3-phosphatase | Glycerol 3-phosphate + H2O → Glycerol + Phosphate | cytosol | 3.1.3.2, 3.1.3.21 | Rv1692 | -
Glycolipid 16-alpha-D-mannosyltransferase | Acyl phosphatidylinositol mannoside (tuberculosis) + GDP-D-mannose → Acyl phosphatidylinositol mannoside di-mannose (tuberculosis) + GDP + H+ | cytosol | - | pimB | -
MNXR84636 | H2O + Phosphatidylcholine → 1,2-Diacyl-sn-glycerol + Choline phosphate + H+ | cytosol | - | lipW or lipC or lipG or lipU or Rv1104 or Rv1105 or nlhH or lipI or lipO or lipL or Rv1755c or lipJ or lipD or lipT or lipM or plcC or plcB or plcA or mbtJ or lipP or lipQ or lipN or lipR or mesT or lipV or lipF or lipE | -
Choline kinase | ATP + Choline ⇌ ADP + Choline phosphate + H+ | cytosol | 2.7.1.32 | Rv3817 | -

Subsystem: Glycerophospholipid metabolism